Dihydrolipoamide (cpd00449) in ModelSEED biochemistry

formula C8H17NOS2, charge 0, mass 207.0; SMILES NC(=O)CCCC[C@@H](S)CCS; InChIKey VLYUGYAKYZETRF-SSDOTTSWSA-N

Synonyms: (6R)-6,8-disulfanyloctanamide; (R)-dihydrolipoamide; 6,8-DIMERCAPTO-OCTANOIC ACID AMIDE; Dihydrothioctamide

KEGG C00579; MetaCyc DIHYDROLIPOAMIDE; ChEBI 43711; BiGG dhlam

Formed in:
- Tetrahydrofolate + S-aminomethyldihydrolipoamide <=> NH3 + 5-10-Methylenetetrahydrofolate + Dihydrolipoamide (rxn09498)
- CoA => Acetyl-CoA + Dihydrolipoamide (rxn46490)
Consumed in:
- NAD + Dihydrolipoamide <=> NADH + H+ + Lipoamide (rxn01241, EC 1.8.1.4)
- Acetyl-CoA + Dihydrolipoamide <=> CoA + S-Acetyldihydrolipoamide (rxn01871, EC 2.3.1.12)
- Succinyl-CoA + Dihydrolipoamide <=> CoA + S-Succinyldihydrolipoamide (rxn01872, EC 2.3.1.61)
- Glutaryl-CoA + Dihydrolipoamide <=> CoA + S-Glutaryldihydrolipoamide (rxn01873, EC 2.3.1.61)
- Dihydrolipoamide + Isobutyryl-CoA <=> CoA + S-(2-Methylpropionyl)-dihydrolipoamide (rxn01925, EC 2.3.1.168)
- Dihydrolipoamide + 2-Methylbutyryl-CoA <=> CoA + S-(2-Methylbutanoyl)-dihydrolipoamide (rxn02271, EC 2.3.1.168)
- Dihydrolipoamide + Isovaleryl-CoA <=> CoA + S-(3-Methylbutanoyl)-dihydrolipoamide (rxn02867, EC 2.3.1.168)
- Dihydrolipoamide + 2-Methylbutyryl-CoA <=> CoA + H+ + S-(2-Methylbutanoyl)-dihydrolipoamide-E (rxn06335, EC 2.3.1.168)
- Dihydrolipoamide + Isovaleryl-CoA <=> CoA + H+ + S-(3-Methylbutanoyl)-dihydrolipoamide-E (rxn06586, EC 2.3.1.168)
- Glutaryl-CoA + Dihydrolipoamide <=> CoA + H+ + S-Glutaryldihydrolipoamide-E (rxn11960, EC 2.3.1.61)
- NAD + Dihydrolipoamide => NADH + ADP + Lipoamide (rxn31657, EC 1.8.1.4)
- NADP + Dihydrolipoamide <=> NADPH + H+ + Lipoamide (rxn45532)
- Acetyl-CoA + Dihydrolipoamide <=> CoA + (R)-S(6)-acetyldihydrolipoamide (rxn50144)